Relations of Homo sapiens LINC00244 in Comparative Toxicogenomics Database, through Pathway Commons

LINC00244 is affected by aflatoxin B1 [PMID 27153756]; benzo[a]pyrene [PMID 27901495]; nickel sulfate [PMID 16780908].